Caption: ERK/MAPK signaling pathway is involved in both cell growth and death, based on the cell condition. (A) The presence of growth factors activates the ERK1/2 pathway, promoting cell proliferation and survival. (B) Under oxidative stress, ER stress, and in the presence of cytokines, MAPK subgroups such as p38 and JNK, are activated, leading to apoptosis and inflammatory responses.
Paper: Natural Product Ginsenoside 20(S)-25-Methoxyl-Dammarane-3β, 12β, 20-Triol in Cancer Treatment: A Review of the Pharmacological Mechanisms and Pharmacokinetics. Dohyun Kim, et al. Front Pharmacol. 2020;11:521. PMC7212460, F4
Pathway figure: ERK/MAPK signaling pathway is involved in both cell growth and death, based on the cell condition
